Reaction: 4 PMF (MNXM01) [side 1] + NADH (MNXM10) [side 1] + ubiquinone-8 (MNXM1368798) [side 1] + H(+) (MNXM1) [side 1] = 4 PMF (MNXM01) [side 2] + ubiquinol-8 (MNXM191) [side 1] + NAD(+) (MNXM8) [side 1]
Mass and charge balanced. Transport between compartments.
Compounds:
- PMF (MNXM01; mnx:PMF), H, charge 1, SMILES [H+]
- NADH (MNXM10; chebi:57945), C21H27N7O14P2, charge -2, SMILES NC(=O)C1=CN([C@@H]2O[C@H](COP(=O)([O-])OP(=O)([O-])OC[C@H]3O[C@@H](N4C=NC5=C4N=CN=C5N)[C@H](O)[C@@H]3O)[C@@H](O)[C@H]2O)C=CC1
- ubiquinone-8 (MNXM1368798; chebi:61683), C49H74O4, charge 0, SMILES COC1=C(OC)C(=O)C(C/C=C(\C)CC/C=C(\C)CC/C=C(\C)CC/C=C(\C)CC/C=C(\C)CC/C=C(\C)CC/C=C(\C)CCC=C(C)C)=C(C)C1=O
- H(+) (MNXM1; mnx:PROTON), H, charge 1, SMILES [H+]
- ubiquinol-8 (MNXM191; chebi:61682), C49H76O4, charge 0, SMILES COC1=C(O)C(C)=C(C/C=C(\C)CC/C=C(\C)CC/C=C(\C)CC/C=C(\C)CC/C=C(\C)CC/C=C(\C)CC/C=C(\C)CCC=C(C)C)C(O)=C1OC
- NAD(+) (MNXM8; chebi:57540), C21H26N7O14P2, charge -1, SMILES NC(=O)C1=CC=C[N+]([C@@H]2O[C@H](COP(=O)([O-])OP(=O)([O-])OC[C@H]3O[C@@H](N4C=NC5=C4N=CN=C5N)[C@H](O)[C@@H]3O)[C@@H](O)[C@H]2O)=C1

The same reaction in each source database:
- ModelSEED: NADH [inside] + 5 H+ [inside] + Ubiquinone-8 [inside] = NAD [inside] + 4 H+ [outside] + Ubiquinol-8 [inside]

Names: NADH-DEHYDROG-A-RXN.ce.cornexp.CPD-9956_UBIQUINONE-8; Complex I dehydrogenase; NADH dehydrogenase (ubiquinone-8 & 4 protons); Type I dehydrogenase; Ubiquinone reductase; NADH-DEHYDROG-A-RXN.cm.araexp.CPD-9956_UBIQUINONE-8; NADH-DEHYDROG-A-RXN.cw.araexp.CPD-9956_UBIQUINONE-8
EC numbers: 1.6.5.3 (Transferred entry: 7.1.1.2)
Source identifiers: ModelSEED rxn13726, ModelSEED rxn37689, ModelSEED rxn37691
MetaNetX MNXR126371
